EC 1.14.14.45: aromatic aldoxime N-monooxygenase (BRENDA)
MetaCyc pathways: glucosinolate biosynthesis from phenylalanine; glucosinolate biosynthesis from tryptophan
KEGG pathways: Biosynthesis of secondary metabolites; Glucosinolate biosynthesis; Tryptophan metabolism

Protein:
- B6VC79; Brassica rapa subsp. chinensis [Zhu 2012]
- CYP83B1 (O65782); Arabidopsis thaliana [Clausen 2015a, Smolen 2002, Hansen 2001, Bak 2001a, Geu-Flores 2011, Kim 2015, Bak 2001b, Naur 2003, Bak 2001c, Clausen 2015b, Bak 2001d]

Natural substrates and products:
- CYP83B1 catalyzes the conversion of the (E)-p-hydroxyphenylacetaldoxime into an S-alkyl-thiohydroximate with retention of the configuration of the E-oxime intermediate in the final glucosinolate core structure. CYP83B1 from Arabidopsis thaliana cannot convert the (E)-p-hydroxyphenylacetaldoxime to the (Z)-isomer, which blocks the route towards cyanogenic glucoside synthesis; Arabidopsis thaliana [Clausen 2015b]
- (E)-4-hydroxyphenylacetaldoxime + O2 + [reduced NADPH-hemoprotein reductase] -> 1-aci-nitro-2-(4-hydroxyphenyl)-ethane + H2O + [oxidized NADPH-hemoprotein reductase]; Arabidopsis thaliana [Clausen 2015b]
- (E)-indol-3-ylacetaldehyde oxime + [reduced NADPH-hemoprotein reductase] + glutathione + O2 -> S-[(E)-N-hydroxy(indol-3-yl)acetimidoyl]-L-glutathione + [oxidized NADPH-hemoprotein reductase] + 2 H2O (product: overall reaction); Arabidopsis thaliana [Bak 2001b]
- (E)-p-hydroxyphenylacetaldehyde oxime + [reduced NADPH-hemoprotein reductase] + glutathione + O2 -> S-[(Z)-N-hydroxy(p-hydroxyphenyl)acetimidoyl]-L-glutathione + [oxidized NADPH-hemoprotein reductase] + 2 H2O (product: overall reaction); Arabidopsis thaliana [Bak 2001b]
- (E)-phenylacetaldehyde oxime + [reduced NADPH-hemoprotein reductase] + glutathione + O2 -> S-[(Z)-N-hydroxy(phenyl)acetimidoyl]-L-glutathione + [oxidized NADPH-hemoprotein reductase] + 2 H2O (product: overall reaction); Arabidopsis thaliana [Bak 2001b]
- 1-aci-nitro-2-(4-hydroxyphenyl)-ethane + 2-mercaptoethanol -> (Z)-2-hydroxyethyl N-hydroxy-2-(4-hydroxyphenyl)ethanimidothioate + H2O; Arabidopsis thaliana [Clausen 2015b]
- an (E)-omega-(methylthio)alkanal oxime + O2 + glutathione + [reduced NADPH-hemoprotein reductase] -> an (E)-1-(glutathione-S-yl)-omega-(methylthio)alkylhydroximate + 2 H2O + [oxidized NADPH-hemoprotein reductase]; Arabidopsis thaliana [Clausen 2015b]
- indole-3-acetaldoxime + [reduced NADPH-hemoprotein reductase] + O2 -> 1-aci-nitro-2-indolyl-ethane + [oxidized NADPH-hemoprotein reductase] + 2 H2O (product: the aci-nitro compound formed reacts non-enzymatically with thiol compounds to produce an N-alkyl-thiohydroximate adduct, the committed precursor of glucosinolates); Arabidopsis thaliana [Bak 2001a]

Substrates and products:
- CYP83B1 cannot convert the (E)-p-hydroxyphenylacetaldoxime to the (Z)-isomer, which blocks the route towards cyanogenic glucoside synthesis. Instead CYP83B1 catalyzes the conversion of the (E)-p-hydroxyphenylacetaldoxime into an S-alkyl-thiohydroximate with retention of the configuration of the E-oxime intermediate in the final glucosinolate core structure; Arabidopsis thaliana [Clausen 2015a]
- CYP83B1 metabolizes aliphatic oximes with very low efficiency; Arabidopsis thaliana [Naur 2003]
- isoform CYP83A1 catalyzes the initial conversion of aldoximes to thiohydroximates in the synthesis of glucosinolates not derived from tryptophan; Arabidopsis thaliana [Bak 2001d]
- (E)-4-hydroxyphenylacetaldoxime + O2 + [reduced NADPH-hemoprotein reductase] -> 1-aci-nitro-2-(4-hydroxyphenyl)-ethane + H2O + [oxidized NADPH-hemoprotein reductase]; Arabidopsis thaliana [Bak 2001d]
- (E)-indol-3-ylacetaldehyde oxime + [reduced NADPH-hemoprotein reductase] + glutathione + O2 -> S-[(E)-N-hydroxy(indol-3-yl)acetimidoyl]-L-glutathione + [oxidized NADPH-hemoprotein reductase] + 2 H2O (product: overall reaction); Arabidopsis thaliana [Naur 2003]
- (E)-p-hydroxyphenylacetaldehyde oxime + [reduced NADPH-hemoprotein reductase] + glutathione + O2 -> S-[(Z)-N-hydroxy(p-hydroxyphenyl)acetimidoyl]-L-glutathione + [oxidized NADPH-hemoprotein reductase] + 2 H2O (product: overall reaction); Arabidopsis thaliana [Naur 2003]
- (E)-p-hydroxyphenylacetaldoxime + NADPH + H+ + 2-mercaptoethanol -> (Z)-2-hydroxyethyl N,4-dihydroxybenzene-1-carboximidothioate + NADP+ + H2O (product: CYP83B1 shows absolute specificity towards (E)-p-hydroxyphenylacetaldoxime as a substrate, and the (Z)-S-alkyl-thiohydroximate formed maintains the structural configuration of the oxime function as in the (E)-p-hydroxyphenylacetaldoxime substrate); Arabidopsis thaliana [Clausen 2015a]
- (E)-phenylacetaldehyde oxime + [reduced NADPH-hemoprotein reductase] + glutathione + O2 -> S-[(Z)-N-hydroxy(phenyl)acetimidoyl]-L-glutathione + [oxidized NADPH-hemoprotein reductase] + 2 H2O (product: overall reaction); Arabidopsis thaliana [Naur 2003]
- (E)-phenylacetaldoxime + O2 + [reduced NADPH-hemoprotein reductase] -> 1-aci-nitro-2-phenylethane + H2O + [oxidized NADPH-hemoprotein reductase]; Arabidopsis thaliana [Bak 2001d]
- 1-aci-nitro-2-(4-hydroxyphenyl)-ethane + 2-mercaptoethanol -> (Z)-2-hydroxyethyl N-hydroxy-2-(4-hydroxyphenyl)ethanimidothioate + H2O; Arabidopsis thaliana [Bak 2001d]
- indole-3-acetaldoxime + O2 + glutathione + [reduced NADPH-hemoprotein reductase] -> 1-aci-nitro-2-indolyl-ethane + H2O + [oxidized NADPH-hemoprotein reductase]; Arabidopsis thaliana [Bak 2001c]
- indole-3-acetaldoxime + O2 + glutathione + [reduced NADPH-hemoprotein reductase] -> 1-aci-nitro-2-indolyl-ethane + H2O + [oxidized NADPH-hemoprotein reductase] (indole-3-acetaldoxime is the physiological substrate for CYP83B1); Arabidopsis thaliana [Bak 2001d]
- p-hydroxyphenylacetaldoxime + [reduced NADPH-hemoprotein reductase] + cysteine + O2 -> S-(benzohydroximoyl)-L-cysteine + [oxidized NADPH-hemoprotein reductase] + 2 H2O (product: overall reaction); Arabidopsis thaliana [Hansen 2001]
- p-hydroxyphenylacetaldoxime + [reduced NADPH-hemoprotein reductase] + N-acetylcysteine + O2 -> S-(benzohydroximoyl)-N-acetyl-L-cysteine + [oxidized NADPH-hemoprotein reductase] + 2 H2O (product: overall reaction); Arabidopsis thaliana [Hansen 2001]

Cofactors:
- cytochrome P450; Arabidopsis thaliana [Smolen 2002, Bak 2001c]

Inhibitors (-):
- tryptamine; Arabidopsis thaliana [Bak 2001a]
- tryptamine (Ks value 18 microM); Arabidopsis thaliana [Bak 2001b]
- tryptamine (competitive); Arabidopsis thaliana [Bak 2001c]

KM:
- 0.003 mM for indole-3-acetaldoxime (pH 7.6, 28°C); Arabidopsis thaliana [Bak 2001a, Bak 2001c]
- 0.0031 mM for (E)-indol-3-ylacetaldehyde oxime (pH 8.1, 29°C); Arabidopsis thaliana [Bak 2001b, Naur 2003]
- 0.065 mM for (E)-p-hydroxyphenylacetaldehyde oxime (pH 8.1, 29°C); Arabidopsis thaliana [Naur 2003]
- 0.068 mM for p-hydroxyphenylacetaldoxime (pH 81, 29°C); Arabidopsis thaliana [Hansen 2001]
- 0.188 mM for (E)-phenylacetaldehyde oxime (pH 8.1, 29°C); Arabidopsis thaliana [Naur 2003]

kcat:
- 0.16 s-1 for (E)-p-hydroxyphenylacetaldehyde oxime (pH 8.1, 29°C); Arabidopsis thaliana [Bak 2001b]
- 0.23 s-1 for (E)-p-hydroxyphenylacetaldehyde oxime (pH 8.1, 29°C); Arabidopsis thaliana [Naur 2003]
- 0.25 s-1 for (E)-phenylacetaldehyde oxime (pH 8.1, 29°C); Arabidopsis thaliana [Bak 2001b]
- 0.27 s-1 for p-hydroxyphenylacetaldoxime (pH 8.1, 29°C); Arabidopsis thaliana [Hansen 2001]
- 0.43 s-1 for (E)-indol-3-ylacetaldehyde oxime (pH 8.1, 29°C); Arabidopsis thaliana [Bak 2001b]
- 0.78 s-1 for (E)-phenylacetaldehyde oxime (pH 8.1, 29°C); Arabidopsis thaliana [Naur 2003]
- 0.87 s-1 for (E)-indol-3-ylacetaldehyde oxime (pH 8.1, 29°C); Arabidopsis thaliana [Naur 2003]
- 0.88 s-1 for indole-3-acetaldoxime (pH 7.6, 28°C); Arabidopsis thaliana [Bak 2001a]
- 53 s-1 for indole-3-acetaldoxime (pH 7.6, 28°C); Arabidopsis thaliana [Bak 2001c]

kcat/KM:
- 267 mM-1 s-1 for (E)-indol-3-ylacetaldehyde oxime (pH 8.1, 29°C); Arabidopsis thaliana [Naur 2003]
- 3.7 mM-1 s-1 for (E)-p-hydroxyphenylacetaldehyde oxime (pH 8.1, 29°C); Arabidopsis thaliana [Naur 2003]
- 4.2 mM-1 s-1 for (E)-phenylacetaldehyde oxime (pH 8.1, 29°C); Arabidopsis thaliana [Naur 2003]

Function:
- physiological function (a CYP83B1 knockout mutant, rnt1-1, leads to the the presence of indole glucosinolates at various levels in different developmental stages. Plants overexpressing CYP83B1 contain elevated levels of aliphatic glucosinolates derived from methionine homologs, whereas the level of indole glucosinolates is almost constant in the overexpressing lines); Arabidopsis thaliana [Naur 2003]
- physiological function (a T-DNA insertion in the CYP83B1 gene leads to plants with a phenotype that suggests severe auxin overproduction. Mutant seedlings are characterized by increased hypocotyl length, epinastic cotyledons, exfoliation of the hypocotyl, adventitious root formation from the hypocotyl, enhanced secondary root and root hair formation, and eventually callus formation and increasing disintegration of the seedling. Mutant seedlings contain reduced levels of indole glucosinolates. CYP83B1 overexpression leads to loss of apical dominance typical of auxin deficit); Arabidopsis thaliana [Bak 2001a]
- physiological function (aliphatic oximes derived from chain-elongated homologs of methionine are efficiently metabolized by isoform CYP83A1, whereas CYP83B1 metabolizes these substrates with very low efficiency. Aromatic oximes derived from phenylalanine, tryptophan, and tyrosine are metabolized by both enzymes, although CYP83B1 has higher affinity for these substrates than CYP83A1. Plants overexpressing CYP83B1 contain elevated levels of aliphatic glucosinolates derived from methionine homologs, whereas the level of indole glucosinolates is almost constant in the overexpressing lines); Arabidopsis thaliana [Naur 2003]
- physiological function (inactivation of CYP83B1 leads to plants with a phenotype that suggests severe auxin overproduction, whereas CYP83B1 overexpression leads to loss of apical dominance typical of auxin deficit); Arabidopsis thaliana [Bak 2001c]
- physiological function (knockout of CYP83B1 leads to a strong auxin excess phenotype); Arabidopsis thaliana [Bak 2001d]
- physiological function (lack of the CYP83B1 gene product leads to auxin excess and indole glucosinolate deficit, ectopic overexpression of CYP83A1 using a 35S promoter rescues phenotype. Indole-3-acetaldoxime has a 50-fold higher affinity toward CYP83B1 than toward CYP83A1, EC 1.14.14.43. Both enzymes also metabolize the phenylalanine- and tyrosine-derived aldoximes. Indole-3-acetaldoxime is the physiological substrate for CYP83B1); Arabidopsis thaliana [Bak 2001b]
- physiological function (model for the biosynthesis of Trp-derived glucosinolates and camalexin in Arabidopsis thaliana. The two first enzymes in biosynthesis are cytochromes P450 of the families CYP79 and CYP83, respectively. They convert the amino acids to activated aldoximes that react spontaneously with thiols to form thiol conjugates); Arabidopsis thaliana [Geu-Flores 2011]
- physiological function (mutant plants have constitutively activated expression of the Atr1 Myb factor gene. The Atr1D mutant enhances the adventitious root formation of Cyp83B1 mutants, and Axr1, involved in RUB1 post-translational modifications, is necessary for cyp83B1 5-methyl tryptophan resistance. Cyp83B1 mutants have lesion-mimic phenotypes, suggesting that multiple stress pathways are activated by loss of Cyp83B1 function); Arabidopsis thaliana [Smolen 2002]
- physiological function (reduced epidermal fluorescence5 (ref5-1) mutant, identified leading to plants with defects in soluble phenylpropanoid accumulation, has a missense mutation in CYP83B1 and displays defects in glucosinolate biosynthesis and in phenylpropanoid accumulation); Arabidopsis thaliana [Kim 2015]
- physiological function (the two key glucosinolate synthetic genes CYP83A1 and CYP83B1 are highly conserved within the Brassicaceae family); Brassica rapa subsp. chinensis [Zhu 2012]

Source tissue:
- leaf; Brassica rapa subsp. chinensis [Zhu 2012]
- petiole; Brassica rapa subsp. chinensis [Zhu 2012]
- root (high abundance in root); Brassica rapa subsp. chinensis [Zhu 2012]

pH optimum:
- 8.1; Arabidopsis thaliana [Hansen 2001]

Cloning:
- expression in Escherichia coli; Arabidopsis thaliana [Hansen 2001]
- expression in Saccharomyces cerevisiae; Arabidopsis thaliana [Bak 2001a, Naur 2003, Bak 2001d]

Names used:
- At4g31500; Arabidopsis thaliana [Geu-Flores 2011, Kim 2015]
- CYP83B1; Arabidopsis thaliana, Brassica rapa subsp. chinensis [Smolen 2002, Zhu 2012, Naur 2003, Bak 2001c, Clausen 2015b, Bak 2001d]
- cytochrome P450 83B1; Arabidopsis thaliana [Smolen 2002, Bak 2001c]
- HM347235; Brassica rapa subsp. chinensis [Zhu 2012]

References:
[Clausen 2015a] Clausen, M.; Kannangara, R.M.; Olsen, C.E.; Blomstedt, C.K.; Gleadow, R.M.; Jorgensen, K.; Bak, S.; Motawie, M.S.; Moller, B.L. The bifurcation of the cyanogenic glucoside and glucosinolate biosynthetic pathways (2015), Plant J., 84, 558-573.
[Smolen 2002] Smolen, G.; Bender, J. Arabidopsis cytochrome P450 cyp83B1 mutations activate the tryptophan biosynthetic pathway (2002), Genetics, 160, 323-332.
[Zhu 2012] Zhu, B.; Wang, Z.; Yang, J.; Zhu, Z.; Wang, H. Isolation and expression of glucosinolate synthesis genes CYP83A1 and CYP83B1 in Pak Choi (Brassica rapa L. ssp. chinensis var. communis (N. Tsen & S.H. Lee) Hanelt) (2012), Int. J. Mol. Sci., 13, 5832-5843.
[Hansen 2001] Hansen, C.H.; Du, L.; Naur, P.; Olsen, C.E.; Axelsen, K.B.; Hick, A.J.; Pickett, J.A.; Halkier, B.A. CYP83B1 is the oxime-metabolizing enzyme in the glucosinolate pathway in Arabidopsis (2001), J. Biol. Chem., 276, 24790-24796.
[Bak 2001a] Bak, S.; Tax, F.E.; Feldmann, K.A.; Galbraith, D.W.; Feyereisen, R. CYP83B1, a cytochrome P450 at the metabolic branch point in auxin and indole glucosinolate biosynthesis in Arabidopsis (2001), Plant Cell, 13, 101-111.
[Geu-Flores 2011] Geu-Flores, F.; Moldrup, M.; Böttcher, C.; Olsen, C.; Scheel, D.; Halkier, B. Cytosolic gamma-glutamyl peptidases process glutathione conjugates in the biosynthesis of glucosinolates and camalexin in Arabidopsis (2011), Plant Cell, 23, 2456-2469.
[Kim 2015] Kim, J.I.; Dolan, W.L.; Anderson, N.A.; Chapple, C. Indole glucosinolate biosynthesis limits phenylpropanoid accumulation in Arabidopsis thaliana (2015), Plant Cell, 27, 1529-1546.
[Bak 2001b] Bak, S.; Feyereisen, R. The involvement of two p450 enzymes, CYP83B1 and CYP83A1, in auxin homeostasis and glucosinolate biosynthesis (2001), Plant Physiol., 127, 108-118.
[Naur 2003] Naur, P.; Petersen, B.L.; Mikkelsen, M.D.; Bak, S.; Rasmussen, H.; Olsen, C.E.; Halkier, B.A. CYP83A1 and CYP83B1, two nonredundant cytochrome P450 enzymes metabolizing oximes in the biosynthesis of glucosinolates in Arabidopsis (2003), Plant Physiol., 133, 63-72.
[Bak 2001c] Bak, S.; Tax, F.; Feldmann, K.; Galbraith, D.; Feyereisen, R. CYP83B1, a cytochrome P450 at the metabolic branch point in auxin and indole glucosinolate biosynthesis in Arabidopsis (2001), Plant Cell, 13, 101-111 .
[Clausen 2015b] Clausen, M.; Kannangara, R.; Olsen, C.; Blomstedt, C.; Gleadow, R.; Jörgensen, K.; Bak, S.; Motawie, M.; Möller, B. The bifurcation of the cyanogenic glucoside and glucosinolate biosynthetic pathways (2015), Plant J., 84, 558-573 .
[Bak 2001d] Bak, S.; Feyereisen, R. The involvement of two p450 enzymes, CYP83B1 and CYP83A1, in auxin homeostasis and glucosinolate biosynthesis (2001), Plant Physiol., 127, 108-118 .